A compound

## Properties
Formula: C10H9NO2
Exact mass: 175.0633
Mol weight: 175.18

## Pathways
Biosynthesis of alkaloids derived from terpenoid and polyketide (map01066)

This compound is Gentianine.
KEGG compound C06525

## Cross-references
CAS: 439-89-4
PubChem: 8756
ChEBI: 28981
KNApSAcK: C00001977
J-GLOBAL: J11.377H
